Reaction: Propanoate + Acetoacetyl-CoA <-> Propanoyl-CoA + Acetoacetate (SABIO-RK)

Clostridium acetobutylicum: butyrate---acetoacetate CoA-transferase (EC 2.8.3.9), ctfA (P33752), ctfB (P23673), ctfA (P33752). Source: Coenzyme A transferase from Clostridium acetobutylicum ATCC 824 and its role in the uptake of acids (PMID 2719476).
  Propanoate + Acetoacetyl-CoA => Propanoyl-CoA + Acetoacetate; rate law Ping Pong Bi Bi; pH 7.5, 30 °C; concentration(Propanoate) 0.06 to 0.3 M, Km(Acetoacetyl-CoA) 7e-06 M, concentration(Acetoacetyl-CoA) 3.9e-06 to 3.5e-05 M, concentration(unknown compound) 8.334e-07 katal l^-1, Km(Propanoate) 1 M
Clostridium sp.: butyrate---acetoacetate CoA-transferase (EC 2.8.3.9). Source: Butyryl-CoA:Acetoacetate CoA-transferase from a Lysine-fermenting Clostridium (PMID 624727).
  Propanoate + Acetoacetyl-CoA => Propanoyl-CoA + Acetoacetate; cofactor Mg2+; rate law Ping Pong; pH 8.1, 25 °C; concentration(Acetoacetyl-CoA) 5e-05 M, Km(Propanoate) 0.0032 M, concentration(Propanoate) 0 to 0.01 M, concentration(Mg2+) 0.02 M, concentration(unknown compound) 1.2e-05 to 0.00024 mg/ml
  Acetoacetate + Propanoyl-CoA => Acetoacetyl-CoA + Propanoate; rate law Ping Pong; pH 7, 25 °C; concentration(Acetoacetate) 0.001 M, Vmax 0.0008 katal g^-1, Km(Propanoyl-CoA) 0.000205 M, concentration(Propanoyl-CoA) 0 to 0.0001 M